Caption: The biosynthetic pathway of the cyanogenic glucoside dhurrin. In sorghum, the pathway is catalyzed by CYP79A1 and CYP71E1, two multifunctional membrane-bound P450s, and by a soluble UDPG-glucosyltransferase. The glucosylated intermediates and metabolites that are detected in transgenic Arabidopsis and tobacco expressing one or both P450s are indicated. The retention time (rt) of the TMS derivatives observed upon GC analysis is shown below each structure.
Paper: Transgenic Tobacco and Arabidopsis Plants Expressing the Two Multifunctional Sorghum Cytochrome P450 Enzymes, CYP79A1 and CYP71E1, Are Cyanogenic and  Accumulate Metabolites Derived from Intermediates in Dhurrin Biosynthesis. Søren Bak, et al. Plant Physiol. 2000 Aug;123(4):1437-1448. PMC59100, F1
Pathway figure: The biosynthetic pathway of the cyanogenic glucoside dhurrin
